VibB (cpd28330) in ModelSEED biochemistry

formula C3H6NO2R2, charge 1; SMILES *[NH2+][C@@H](CO)C(*)=O

Synonyms: an apo-[VibB aryl-carrier protein]

MetaCyc VibB

Formed in:
- L-Threonine + 2,3-dihydroxybenzoate-VibB + VibF <=> 2 H2O + dihydroxyphenyl-5-methyloxazoline-VibF + VibB (rxn21288)
- Bis(3-aminopropyl)amine + 2,3-dihydroxybenzoate-VibB <=> H2O + DHB-NSPD + VibB (rxn21289)
Consumed in:
- (2,3-Dihydroxybenzoyl)adenylate + VibB <=> AMP + 2,3-dihydroxybenzoate-VibB (rxn21290)
- CoA + VibB <=> Adenosine 3-5-bisphosphate + H+ (rxn44074)